Possible Homo sapiens genes, matched automatically to the figure's text: NEAT1, MEG3, MALAT1, TGFBR1, NORAD, KRT19, TGFBR2, H19, LINC01278

Caption: Function of lncRNAs in regulating TGF-β signaling pathway to affect HCC tumorigenesis. In HCC, regulation of many related or downstream molecules in TGF-β signaling pathway were reported to be relevant to specific lncRNAs: upregulation of LTBP (MALAT1), upregulation of TGFβ1 (NEAT1, MEG3 and AWPPH), upregulation of SMADs (Lnc34a, KRT19, Lnc-LFAR1 and LINC01278), upregulation or stabilization of TGFBRs (NORAD, KRT19, HANR and H19). These lncRNAs affect TGF-β signaling pathway by many action sites of downstream molecules
Paper: Modulation of the TGF-β signaling pathway by long noncoding RNA in hepatocellular carcinoma. Mengzhen Han, et al. Biomark Res. 2020;8:70. PMC7709261, F2
Pathway figure: Function of lncRNAs in regulating TGFB signaling pathway to affect HCC tumorigenesis
